Organisms with evidence: Lotus japonicus
Source: PlantCyc 17.0

Steps:
1. lotaustralin + H2O => (2R)-2-hydroxy-2-methylbutanenitrile + D-glucopyranose (EC 3.2.1.21)
   enzyme: lotaustralin beta-glucosidase [Lotus japonicus], encoded by BGD4, BGD2; evidence: PMID 18467457. Note: Two homologous genes encoding beta-glucosidases have been cloned from Lotus japonicus. Both genes are exclusively expressed in leaves. The two heterologously expressed proteins have similar catalytic properties and substrate profiles. Both proteins hydrolyzed lotaustralin, rhodiocyanoside A, prunasin, dhurrin and linamarin. Linamarin is a poor substrate, having a Km 10-fold higher than that of lotaustralin.
   enzyme: lotaustralin β-glycosidase [Hevea brasiliensis], gene not recorded (protein β-glucosidase); evidence: PMID 16665288. Note: A protein exhibiting β-glycosidase (linamarase) activity was purified to homogeneity from leaves of Hevea brasiliensis. This protein was the only monosaccharide β-glycosidase that could be identified in Hevea. The β-glycosidase consequently accepted a broad spectrum of glucogenic substrates which included both β-glucosides and β-galactosides, hence hydrolyzing all β-glucosides naturally occurring in Hevea brasiliensis. For this reason, the term β-glycosidase instead of β-glucosidase was chosen to properly describe the scope of enzymatic activity. The enzyme did not catalyze the cleavage of diglucosides indicating its nature as monoglycoside-glucosidase. Glucosyl-piperidin competitively inhibited β-glucosidase activity and galactosyl-piperidin the β-galactosidase activity, respectively indicating the same reaction center of the enzyme for cleavage. This non-specific β-glycosidase was active as monomer as well as in its oligomeric forms which were rapidly formed by dissoziation-assoziation processes under experimental conditions. However, all oligomers were based on a multiple of one single monomeric form as could be demonstrated by SDS-PAGE. It has been proposed that in vivo the various oligomeric forms could display different catalytic properties hence exhibiting a more specific substrate preference but this remains to be shown.
   enzyme: lotustralinase (β-glucosidase) [Linum usitatissimum], gene not recorded; inhibited by D-glucono-1,5-lactone (competitive); evidence: PMID 3936419, 7925245. Note: Seeds of Linum usitatissimum were used to isolate limarase, an enzyme that was shown to catalyze the cleavage of the cyanogenic monoglucosides linamarin and lotaustralin to yield acetone cyanohydrin and (2R)-2-hydroxy-2-methylbutanenitrile, respectively. Linamarase was purified to homogeneity and represents a heterodecameric glycoprotein composed of subunits with 62.5 and 65 kDa, respectively. The substrate specificity of linamarase was flexible, i.e. a broader spectrum of glycogenic and non-glycogenic monoglucosides was accepted but the highest activity was exhibited towards linamarin. The β-glucosidase was specific for the cleavage of monoglucosides and did not catalyze the cleavage of diglucosides. The structure and substructure of limarinase was questioned later on, proposing an additional smaller subunit of 30 to 35 kDa in addition to the 62.5 and 65 kDa subunits. However, no further research regarding the structural composition of flax linamarase has been published to date.
2. (2R)-2-hydroxy-2-methylbutanenitrile => hydrogen cyanide + butan-2-one (EC 4.1.2.46)
   enzyme: (S)-hydroxynitrile lyase [Hevea brasiliensis], gene not recorded. Note: The (S)-hydroxynitrile lyase (Hnl) was partially purified from leaves of Hevea brasiliensis. The Hnl was shown to catalyze the dissoziation of acetone cyanohydrin, (2R)-2-hydroxy-2-methylbutanenitrile and (S)-mandelonitrile but was most active towards acetone cyanohydrin. The ratio between lyase and linamarase activity was 4.8 indicating that the lyase activity was not the limiting step in the overall reaction, therefore resulting in cyanogenesis without any delay. This was considered important as developmental studies on Helvea leaves demonstrated that the rate with which the repellent level of hydrogen cyanide was reached was more important than the final level of hydrogen cyanide.
   enzyme: (2R)-2-hydroxy-2-methylbutanenitrile lyase [Linum usitatissimum], gene not recorded (protein aliphatic (R)-hydroxynitrile lyase); evidence: PMID 3377504, 9030531. Note: Hydroxynitrile lyases (HNL) are involved in the catabolism of cyanogenic glycosides in cyanogenic plants. Two main types have been described, discerned by the presence or absence of the prosthetic group FAD. Among non-flavoprotein HNLs, both (S-specific and R-specific enzymes have been described. The enzyme from flax (Linum usitatissimum) is R-specific. (for an S-specific enzyme, see (S)-hydroxynitrile lyase from Manihot esculenta). The enzyme has been purified from its native host to homogeneity and found to be a homodimer. A full-length cDNA clone encoding the enzyme has been purified, sequenced, and expressed in E. coli. Since expression of the HNL gene in E. coli resulted in low expression, a myc-His-tagged cDNA has been cloned under control of the methanol-inducible AOX1 (alcohol oxidase) promotor and expressed in Komagataella pastoris. The recombinant enzyme expressed at high levels and was kinetically indistinguishable from the native flax enzyme. Purified enzyme had activity of 40 U/mg. The enzyme contains 2-4 mol zinc per mol protein, and is similar to members of the Zn2+-containing alcohol dehydrogenases. Even though the enzyme role in vivo is to produce hydrogen cyanide, it can catalyze the stereoselective synthesis of aliphatic (R) -cyanohydrins in vitro. Several aliphatic aldehydes and ketones, e.g. propionaldehyde, butyraldehyde, isobutyraldehyde, pivalaldehyde, methacrolein, 2-pentanone and butanone, could be converted to the respective (R)-cyanohydrins with high enantiomeric excess.

Genes (2): BGD4, BGD2

The pathway described above is: lotaustralin degradation

Identifier: PWY-6002
Pathway class: Cyanogenic Glucoside Degradation
Linked pathways: hydrogen cyanide -> cyanide detoxification I
Expected taxonomic range: Papaveraceae; Linaceae; Fabaceae; Euphorbiaceae; Asteraceae
References: PMID 18467457

Summary:
Lotaustralin is a plant cyanogenic glycoside, β-glycosides of α-hydroxinitriles. Under pathogen or herbivore attacks, cyanogenic glycosides are cleaved by plant beta-glucosidases to release the toxic hydrogen cyanide which serves as the first line of chemical defense. Bioactivation of lotaustraline, is best characterized in lotus where lotaustralin is the major cyanogenic glycosides accumulated in the leaves. This pathway is analogous to linamarin degradation and dhurrin degradation. Two homologous genes encoding beta-glucosidases responsible for lotaustralin degradation in the leaves have been cloned from Lotus japonicus. The alpha-hydroxynitrilase catalyzing the second reaction has not been characterized in this plant.
